Reaction: acetate + HEPARIN-GLUCOSAMINE = Heparan-NAc-Glc + H2O
Not balanced or not checked.
Compounds:
- acetate (MNXM26; chebi:30089), C2H3O2, charge -1, SMILES CC(=O)[O-]
- HEPARIN-GLUCOSAMINE (MNXM526227; seedM:cpd27210), C62H97N4O52*3, charge 0, SMILES [*][NH2+][C@@H](CO[C@@H]1OC[C@@H](O[C@@H]2O[C@H](CO)[C@H](O)[C@H](O[C@@H]3O[C@H](CO)[C@H](O)[C@H](O[C@@H]4O[C@H](C(=O)[O-])[C@@H](O[C@H]5O[C@H](CO)[C@@H](O[C@H]6O[C@@H](C(=O)[O-])[C@@H](O[C@H]7O[C@H](CO)[C@@H](O[C@H]8O[C@H](C(=O)[O-])[C@@H](O[C@H]9O[C@H](CO)[C@@H](O[C@H]%10O[C@@H](C(=O)[O-])[C@@H](O[*])[C@H](O)[C@H]%10O)[C@H](O)[C@H]9[NH3+])[C@H](O)[C@H]8O)[C@H](O)[C@H]7[NH3+])[C@H](O)[C@H]6O)[C@H](O)[C@H]5[NH3+])[C@H](O)[C@H]4O)[C@H]3O)[C@H]2O)[C@H](O)[C@H]1O)C([*])=O
- Heparan-NAc-Glc (MNXM740921; seedM:cpd27233), C8H13NO6*2, charge 0, SMILES [*]O[C@H]1O[C@H](CO)[C@@H](O[*])[C@H](O)[C@H]1NC(C)=O
- H2O (WATER; mnx:WATER), H2O, charge 0, SMILES [H]O[H]

The same reaction in each source database:
- ModelSEED: H2O + Heparan-NAc-Glc = Acetate + HEPARIN-GLUCOSAMINE

Names: heparan sulfate N-deacetylase; RXN-11557.c; RXN-11557.g
EC numbers: 3.1.1.-
Source identifiers: ModelSEED rxn21941, ModelSEED rxn21942
MetaNetX MNXR176087
